pgsA
Escherichia coli K-12 MG1655, RegulonDB 14.5

Location: 1992269-1992817, reverse strand
Promoter sequences: the transcription start is the capital letter

Genes in order:
1. pgsA (b1912): CDP-diacylglycerol—glycerol-3-phosphate 3-phosphatidyltransferase

Transcription units:
- pgsA, from promoter pgsAp. Weak evidence.
